Pathway: lycopene biosynthesis
Organism: Neurospora crassa (strain ATCC 24698 / 74-OR23-1A / CBS 708.71 / DSM 1257 / FGSC 987)

Class: Carotenoid biosynthesis

Member: Phytoene desaturase, gene al-1, UniProt P21334, EC 1.3.99.-
  15-cis-phytoene + A => all-trans-phytofluene + AH2 [RHEA:30603] PMID:11017770
  all-trans-phytofluene + A => all-trans-zeta-carotene + AH2 [RHEA:30607] PMID:11017770
  all-trans-zeta-carotene + A => all-trans-neurosporene + AH2 [RHEA:30611] PMID:11017770
  all-trans-neurosporene + A => all-trans-lycopene + AH2 [RHEA:30623] PMID:11017770
  all-trans-lycopene + A => all-trans-3,4-didehydrolycopene + AH2 [RHEA:30979] PMID:11017770
  Cofactors: NAD(+)
  Location: Membrane; Single-pass membrane protein
  Evidence for the pathway: experimental (PMID:11017770)
